EC 5.1.1.20: L-Ala-D/L-Glu epimerase (BRENDA)
Reaction: L-alanyl-D-glutamate = L-alanyl-L-glutamate
Class: Isomerases > Racemases and epimerases > Acting on amino acids and derivatives
Synonyms: AE epimerase, AEE, L-Ala-D/L-Glu epimerase, YcjG, YfkA, YfkB, YkfB
MetaCyc pathways: muropeptide degradation

Protein in Escherichia coli: ycjG (P51981) [Schmidt 2001, Ogasawara 2018]; studied in [Schmidt 2003, Vick 2005]
Reaction and mechanism in Escherichia coli: L-alanyl-D-glutamate = L-alanyl-L-glutamate (a two-base reaction mechanism typical for enolase superfamily enzymes, Mg2+-assisted general base-catalyzed abstraction of the alpha-proton of a carboxylic acid and stabilization of an enolate anion intermediate, overview) [Ogasawara 2018]
Natural substrates and products in Escherichia coli: L-alanyl-D-glutamate -> L-alanyl-L-glutamate [Ogasawara 2018]; The kinetic parameters suggest that L-Ala-D/L-Glu is the intrinsic substrate for the enzyme [Ogasawara 2018]
Substrates and products in Escherichia coli: Gly-L-Glu <=> Gly-D-Glu [Schmidt 2001]; L-Ala-D-Asp <=> L-Ala-L-Asp [Schmidt 2001]; L-Ala-D-Gln <=> L-Ala-L-Gln [Schmidt 2001]; L-Ala-D-Glu <=> L-Ala-L-Glu [Schmidt 2001]; L-Ala-D-Met <=> L-Ala-L-Met [Schmidt 2001]; L-Ala-L-Ala <=> L-Ala-D-Ala [Schmidt 2001]; L-Ala-L-Asn <=> L-Ala-D-Asn [Schmidt 2001]; L-Ala-L-Asp <=> L-Ala-D-Asp [Schmidt 2001]; L-Ala-L-Gln <=> L-Ala-D-Gln [Schmidt 2001]; L-Ala-L-Glu <=> L-Ala-D-Glu [Schmidt 2001]; L-Ala-L-His <=> L-Ala-D-His (L-Ala-L-His is epimerized by YcjG at pH 8 but not at pH 6) [Schmidt 2001]; L-Ala-L-Ile <=> L-Ala-D-Ile [Schmidt 2001]; L-Ala-L-Leu <=> L-Ala-D-Leu [Schmidt 2001]; L-Ala-L-Met <=> L-Ala-D-Met [Schmidt 2001]; L-Ala-L-Phe <=> L-Ala-D-Phe [Schmidt 2001]; L-Ala-L-Ser <=> L-Ala-D-Ser [Schmidt 2001]; L-Ala-L-Thr <=> L-Ala-D-Thr [Schmidt 2001]; L-Ala-L-Trp <=> L-Ala-D-Trp [Schmidt 2001]; L-Ala-L-Tyr <=> L-Ala-D-Tyr [Schmidt 2001]; L-Ala-L-Val <=> L-Ala-D-Val [Schmidt 2001]; L-Phe-L-Glu <=> L-Phe-D-Glu [Schmidt 2001]; L-Ser-L-Glu <=> L-Ser-D-Glu [Schmidt 2001]; no activity with L-Ala-L-Arg, L-Ala-L-Lys, L-Ala-L-Pro, L-Glu-L-Glu, L-Lys-L-Glu, L-Pro-L-Glu, L-Lys-L-Ala, or D-Ala-D-Ala [Schmidt 2001]; epimerization of the L-Glu residue is confirmed by NMR and MS analysis. Analyzing substrate specificity with dipeptides composed of different amino acids, YcjG shows a broad substrate specificity against dipeptides with L-Ala at the N-terminus but narrow specificity against dipeptides with L-Glu at the C-terminus [Ogasawara 2018]
KM in Escherichia coli: 0.13 mM for L-Ala-D-Glu (pH 8.5, 37°C) [Schmidt 2001]; 0.19 mM for L-Ala-D-Asp (pH 8.5, 37°C) [Schmidt 2001]; 0.69 mM for L-Ala-D-Met (pH 8.5, 37°C) [Schmidt 2001]; 1.8 mM for L-Ala-D-Gln (pH 8.5, 37°C) [Schmidt 2001]
kcat in Escherichia coli: 1.9 s-1 for L-Ala-D-Met (pH 8.5, 37°C) [Schmidt 2001]; 3.3 s-1 for L-Ala-D-Gln (pH 8.5, 37°C) [Schmidt 2001]; 10 s-1 for L-Ala-D-Glu (pH 8.5, 37°C) [Schmidt 2001]; 17 s-1 for L-Ala-D-Asp (pH 8.5, 37°C) [Schmidt 2001]
kcat/KM in Escherichia coli: 1.8 mM-1 s-1 for L-Ala-D-Gln (pH 8.5, 37°C) [Schmidt 2001]; 2.8 mM-1 s-1 for L-Ala-D-Met (pH 8.5, 37°C) [Schmidt 2001]; 77 mM-1 s-1 for L-Ala-D-Glu (pH 8.5, 37°C) [Schmidt 2001]; 89 mM-1 s-1 for L-Ala-D-Asp (pH 8.5, 37°C) [Schmidt 2001]
Function in Escherichia coli: physiological function (the enzyme is involved in the recycling of the murein peptide, of which L-Ala-D-Glu is a component) [Schmidt 2001]; evolution (the enzyme belongs to the enolase superfamily enzymes. The enzyme reaction shows the common enolase family reaction mechanism: Mg2+-assisted general base-catalyzed abstraction of the alpha-proton of a carboxylic acid and stabilization of an enolate anion intermediate. The fate of the intermediate is determined by the active site of each enzyme to produce the specific product) [Ogasawara 2018]; physiological function (YcjG is a L-Ala-D/LGlu epimerases, which converts L-Ala-D-Glu into L-Ala-L-Glu for degradation and recycling of peptidoglycan) [Ogasawara 2018]
Variants in Escherichia coli: D297G (the mutation is located at the end of the eighth beta-strand of the (beta/alpha)8-barrel. The mutant enzyme has no detectable muconate lactonizing activity. The mutant enzyme catalyzes the o-succinylbenzoate synthase reaction) [Schmidt 2003]; D297G (the mutant enzyme shows o-succinylbenzoate synthase activity at low level that is sufficient to permit anaerobic growth by an o-succinylbenzoate synthase-deficient strain of Escherichia coli, wild-type enzyme show) [Vick 2005]; I19A/D297G (the mutant enzyme shows o-succinylbenzoate synthase activity. Substitutions for Ile19 increases the growth rate relative to that for the D297G progenitor) [Vick 2005]; I19C/D297G (the mutant enzyme shows o-succinylbenzoate synthase activity. Substitutions for Ile19 increases the growth rate relative to that for the D297G progenitor) [Vick 2005]; I19F/D297G (the mutant enzyme shows o-succinylbenzoate synthase activity. Substitutions for Ile19 increases the growth rate relative to that for the D297G progenitor) [Vick 2005]; I19L/D297G (the mutant enzyme shows o-succinylbenzoate synthase activity. Substitutions for Ile19 increases the growth rate relative to that for the D297G progenitor) [Vick 2005]; I19N/D297G (the mutant enzyme shows o-succinylbenzoate synthase activity. Substitutions for Ile19 increases the growth rate relative to that for the D297G progenitor) [Vick 2005]; I19S/D297G (the mutant enzyme shows o-succinylbenzoate synthase activity. Substitutions for Ile19 increases the growth rate relative to that for the D297G progenitor) [Vick 2005]; I19T/D297G (the mutant enzyme shows o-succinylbenzoate synthase activity. Substitutions for Ile19 increases the growth rate relative to that for the D297G progenitor) [Vick 2005]; I19V/D297G (the mutant enzyme shows o-succinylbenzoate synthase activity. Substitutions for Ile19 increases the growth rate relative to that for the D297G progenitor) [Vick 2005]; I19W/D297G (the mutant enzyme shows o-succinylbenzoate synthase activity. Substitutions for Ile19 increases the growth rate relative to that for the D297G progenitor) [Vick 2005]; I19Y/D297G (the mutant enzyme shows o-succinylbenzoate synthase activity. Substitutions for Ile19 increases the growth rate relative to that for the D297G progenitor) [Vick 2005]
Subunits in Escherichia coli: x * 34955, calculated from sequence [Schmidt 2001]; x * 34994, electrospray ionization mass spectrometry [Schmidt 2001]; the enzyme structure comprises an N-terminal capping domain and a C-terminal (beta/alpha)7beta-barrel, and the active site is located in the barrel domain. The Mg2+ ion forms a bidentate interaction with the alpha-carbonyl group of the Glu of the substrate and the alpha-carbon center to be epimerized is located between two conserved lysine residues [Ogasawara 2018]
Molecular weight in Escherichia coli: 34955 Da (x * 34955, calculated from sequence) [Schmidt 2001]; 34994 Da (x * 34994, electrospray ionization mass spectrometry) [Schmidt 2001]
pH optimum in Escherichia coli: 8.5 (assay at) [Schmidt 2001]
Temperature optimum in Escherichia coli: 37 °C (assay at) [Schmidt 2001]
Crystal structure in Escherichia coli: crystal structure of YcjG in apoform [Ogasawara 2018]
Cloning in Escherichia coli: gene ycjG [Ogasawara 2018]
Names used in Escherichia coli: YcjG [Schmidt 2001, Ogasawara 2018]; AEE [Schmidt 2003]; L-Ala-D/L-Glu epimerase [Ogasawara 2018]

Protein in Bacillus subtilis: ykfB (O34508) [Schmidt 2001, Klenchin 2004]; yfkA (O34400) [Ogasawara 2018]
Reaction and mechanism in Bacillus subtilis: L-alanyl-D-glutamate = L-alanyl-L-glutamate (a two-base reaction mechanism typical for enolase superfamily enzymes, Mg2+-assisted general base-catalyzed abstraction of the alpha-proton of a carboxylic acid and stabilization of an enolate anion intermediate, overview) [Ogasawara 2018]
Natural substrates and products in Bacillus subtilis: L-Ala-D-Glu <=> L-Ala-L-Glu (the enzyme is involved in the recycling of the murein peptide, of which L-Ala-D-Glu is a component. The murein hydrolases degrade peptidoglycan to the final dipeptide L-Ala-D-Glu. If L-Ala-D-Glu is epimerized to L-Ala-L-Glu, hydrolysis can occur with bacterial dipeptidases) [Schmidt 2001]; L-alanyl-D-glutamate -> L-alanyl-L-glutamate [Ogasawara 2018]; The kinetic parameters suggest that L-Ala-D/L-Glu is the intrinsic substrate for the enzyme [Ogasawara 2018]
Substrates and products in Bacillus subtilis: L-Ala-D-Asp <=> L-Ala-L-Asp [Schmidt 2001]; L-Ala-D-Glu <=> L-Ala-L-Glu [Schmidt 2001]; L-Ala-D-Met <=> L-Ala-L-Met [Schmidt 2001]; L-Ala-L-Asp <=> L-Ala-D-Asp [Schmidt 2001]; L-Ala-L-Glu <=> L-Ala-D-Glu [Schmidt 2001]; L-Ala-L-Leu <=> L-Ala-D-Leu [Schmidt 2001]; L-Ala-L-Met <=> L-Ala-D-Met [Schmidt 2001]; L-Ala-L-Ser <=> L-Ala-D-Ser [Schmidt 2001]; L-Pro-L-Glu <=> L-Pro-D-Glu [Schmidt 2001]; L-Ser-L-Glu <=> L-Ser-D-Glu [Schmidt 2001]; no activity with L-Ala-L-Arg, L-Ala-L-Lys, L-Ala-L-Pro, L-Glu-L-Glu, L-Lys-L-Glu, L-Pro-L-Glu, L-Lys-L-Ala, or D-Ala-D-Ala [Schmidt 2001]; epimerization of the L-Glu residue is confirmed by NMR and MS analysis. Analyzing substrate specificity with dipeptides composed of different amino acids, YkfB has a narrow substrate specificity against both N- and C-terminal substrates [Ogasawara 2018]
KM in Bacillus subtilis: 0.028 mM for L-Ala-D-Asp (pH 8.5, 37°C) [Schmidt 2001]; 0.32 mM for L-Ala-D-Glu (pH 8.5, 37°C) [Schmidt 2001]; 0.51 mM for L-Ala-D-Met (pH 8.5, 37°C) [Schmidt 2001]
kcat in Bacillus subtilis: 0.053 s-1 for L-Ala-D-Asp (pH 8.5, 37°C) [Schmidt 2001]; 1.1 s-1 for L-Ala-D-Met (pH 8.5, 37°C) [Schmidt 2001]; 15 s-1 for L-Ala-D-Glu (pH 8.5, 37°C) [Schmidt 2001]
kcat/KM in Bacillus subtilis: 1.9 mM-1 s-1 for L-Ala-D-Asp (pH 8.5, 37°C) [Schmidt 2001]; 2.2 mM-1 s-1 for L-Ala-D-Met (pH 8.5, 37°C) [Schmidt 2001]; 47 mM-1 s-1 for L-Ala-D-Glu (pH 8.5, 37°C) [Schmidt 2001]
Function in Bacillus subtilis: physiological function (the enzyme is involved in the recycling of the murein peptide, of which L-Ala-D-Glu is a component) [Schmidt 2001]; evolution (the enzyme belongs to the enolase superfamily enzymes. The enzyme reaction shows the common enolase family reaction mechanism: Mg2+-assisted general base-catalyzed abstraction of the alpha-proton of a carboxylic acid and stabilization of an enolate anion intermediate. The fate of the intermediate is determined by the active site of each enzyme to produce the specific product) [Ogasawara 2018]; physiological function (YfkB is a L-Ala-D/LGlu epimerases, which converts L-Ala-D-Glu into L-Ala-L-Glu for degradation and recycling of peptidoglycan) [Ogasawara 2018]
Subunits in Bacillus subtilis: x * 39472, calculated from sequence [Schmidt 2001]; x * 39500, electrospray ionization mass spectrometry [Schmidt 2001]; the enzyme structure comprises an N-terminal capping domain and a C-terminal (beta/alpha)7beta-barrel, and the active site is located in the barrel domain. The Mg2+ ion forms a bidentate interaction with the alpha-carbonyl group of the Glu of the substrate and the alpha-carbon center to be epimerized is located between two conserved lysine residues, K162 and K268 in YkfB [Ogasawara 2018]
Molecular weight in Bacillus subtilis: 39472 Da (x * 39472, calculated from sequence) [Schmidt 2001]; 39500 Da (x * 39500, electrospray ionization mass spectrometry) [Schmidt 2001]
pH optimum in Bacillus subtilis: 8.5 (assay at) [Schmidt 2001]
Temperature optimum in Bacillus subtilis: 37 °C (assay at) [Schmidt 2001]
Crystal structure in Bacillus subtilis: structure of the complex of L-Ala-L-Glu with the enzyme [Klenchin 2004]; crystal structure of YkfB in apoform and in complex with L-Ala-D/L-Glu [Ogasawara 2018]
Cloning in Bacillus subtilis: expression in Escherichia coli [Klenchin 2004]; gene yfkA or yfkB [Ogasawara 2018]
Names used in Bacillus subtilis: AEE [Schmidt 2001]; YkfB [Schmidt 2001, Klenchin 2004]; AE epimerase [Klenchin 2004]; L-Ala-D/L-Glu epimerase [Ogasawara 2018]; YfkA [Ogasawara 2018]; YfkB [Ogasawara 2018]

Protein in Bacillus subtilis 168: yfkA (O34400) [Ogasawara 2018]
Natural substrates and products in Bacillus subtilis 168: L-alanyl-D-glutamate -> L-alanyl-L-glutamate [Ogasawara 2018]; The kinetic parameters suggest that L-Ala-D/L-Glu is the intrinsic substrate for the enzyme [Ogasawara 2018]
Substrates and products in Bacillus subtilis 168: epimerization of the L-Glu residue is confirmed by NMR and MS analysis. Analyzing substrate specificity with dipeptides composed of different amino acids, YkfB has a narrow substrate specificity against both N- and C-terminal substrates [Ogasawara 2018]

References:
[Schmidt 2001] Schmidt, D.M.; Hubbard, B.K.; Gerlt, J.A. Evolution of enzymatic activities in the enolase superfamily: functional assignment of unknown proteins in Bacillus subtilis and Escherichia coli as L-Ala-D/L-Glu epimerases (2001), Biochemistry, 40, 15707-15715.
[Schmidt 2003] Schmidt, D.M.; Mundorff, E.C.; Dojka, M.; Bermudez, E.; Ness, J.E.; Govindarajan, S.; Babbitt, P.C.; Minshull, J.; Gerlt, J.A. Evolutionary potential of (beta/alpha)8-barrels: functional promiscuity produced by single substitutions in the enolase superfamily (2003), Biochemistry, 42, 8387-8393.
[Klenchin 2004] Klenchin, V.A.; Schmidt, D.M.; Gerlt, J.A.; Rayment, I. Evolution of enzymatic activities in the enolase superfamily: structure of a substrate-liganded complex of the L-Ala-D/L-Glu epimerase from Bacillus subtilis (2004), Biochemistry, 43, 10370-10378.
[Vick 2005] Vick, J.E.; Schmidt, D.M.; Gerlt, J.A. Evolutionary potential of (beta/alpha)8-barrels: in vitro enhancement of a "new" reaction in the enolase superfamily (2005), Biochemistry, 44, 11722-11729.
[Ogasawara 2018] Ogasawara, Y.; Dairi, T. Peptide epimerization machineries found in microorganisms (2018), Front. Microbiol., 9, 156 .